Regulon: CueR regulon
Organism: Shewanella sp MR-4
Source: RegPrecise 3
Regulator type: Transcription factor
Regulation mode: activator (repressor)
Size: 2 genes in 2 operons
Method: comparative genomics reconstruction; positions are relative to the first gene's start codon
Biological process: Copper resistance
Effector: Copper ion, (Cu+)
Regulator family: MerR
Regulator locus tag: Shewmr4_2588
Regulog: CueR - Shewanellaceae

Regulated operons:
Operon cueR
  Site: AGTCTCCCATCACGGGAGAGT at -104 (score 6.5)
  cueR (Shewmr4_2588): Copper-responsive transcriptional regulator, MerR family
Operon copA
  Site: ACTCTCCCGTGATGGGAGACT at -65 (score 6.5)
  copA (Shewmr4_2587): Copper-translocating P-type ATPase (EC 3.6.3.4)
